N(7)-methylguanine-tRNA biosynthesis in Streptococcus equi subsp. zooepidemicus (strain MGCS10565)

Class: tRNA modification

Member: tRNA (guanine-N(7)-)-methyltransferase, gene trmB (Sez_0437), UniProt B4U1E2, EC 2.1.1.33
  guanosine(46) in tRNA + S-adenosyl-L-methionine = N(7)-methylguanosine(46) in tRNA + S-adenosyl-L-homocysteine [RHEA:42708]
  Evidence for the pathway: by sequence model
